Glycerophospholipid metabolism in Leptospira biflexa serovar Patoc (strain Patoc 1 / ATCC 23582 / Paris)

Class: Membrane lipid metabolism

Member: Glycerol-3-phosphate dehydrogenase [NAD(P)+], gene gpsA (LEPBI_I0345), UniProt B0SKD9, EC 1.1.1.94
  dihydroxyacetone phosphate + NADH + H(+) => sn-glycerol 3-phosphate + NAD(+) [RHEA:11092]
  dihydroxyacetone phosphate + NADPH + H(+) => sn-glycerol 3-phosphate + NADP(+) [RHEA:11096]
  Location: Cytoplasm
  Function: Catalyzes the reduction of the glycolytic intermediate dihydroxyacetone phosphate (DHAP) to sn-glycerol 3-phosphate (G3P), the key precursor for phospholipid synthesis.
  Evidence for the pathway: by sequence model
